Caption: Expression estimates for core enzymes of the anthocyanin biosynthetic pathway in Achimenes. LEGEND: a. Schematic outline of the core anthocyanin biosynthetic pathway in plants. b. Expression (TPM) for the core enzymes of the anthocyanin biosynthetic pathway during flower development in Achimenes. Expression for A. cettoana, A. erecta, A. misera, and A. patens are in blue, red, grey, and pink lines, respectively
Paper: Comparative transcriptome analyses of flower development in four species of Achimenes (Gesneriaceae). Wade R. Roberts, et al. BMC Genomics. 2017;18:240. PMC5359931, F2
Pathway figure: Anthocyanin biosynthetic pathway in Achimenes
